Molecular Mechanisms of Hydrogel in Improving the Microenvironment of SCI
Multidimensional exploration of hydrogels as biological scaffolds for spinal cord regeneration: mechanisms and future perspectives. Chenxi Han, et al. Front Bioeng Biotechnol. 2025;13(NA). PMC12055541, F5

Molecular Mechanisms of Hydrogel in Improving the Microenvironment of SCI. ① TLR4/NF-κB Pro-inflammatory Pathway. Damage-associated molecular patterns (DAMPs) activate TLR4, which triggers the MyD88-dependent pathway. This leads to IKK phosphorylation, promoting NF-κB (P65/P50) nuclear translocation. Consequently, pro-inflammatory cytokines IL-1β and TNF-α are released, sustaining the M1 macrophage phenotype and amplifying inflammation. ② NLRP3 Inflammasome Activation. Excessive ROS and ATP accumulation activates NLRP3, which recruits ASC and caspase-1. This cascade enhances IL-1β and TNF-α secretion, reinforcing M1 macrophage polarization and inflammation. Additionally, a positive feedback loop further elevates ROS levels, exacerbating tissue damage. ③ JAK/STAT Pathway and M2 Macrophage Polarization. IL-4 and IL-10 stimulate JAK phosphorylation, activating STAT3/6. This shift promotes M2 macrophage differentiation, upregulating Arg1 and CD206 while reducing inflammation. ④ PI3K/Akt Pathway for Cell Survival and Repair. BDNF and IGF-1 activate PI3K, leading to Akt phosphorylation. This suppresses GSK-3β and increases IL-10 and TGF-β, enhancing M2 macrophage polarization and neuroprotection. ⑤ Nrf2 Antioxidant Pathway. Reduced oxidative stress promotes Keap1 degradation, freeing Nrf2 to enter the nucleus. Nrf2 induces HO-1, NQO1, and GPX4 expression, neutralizing ROS and mitigating inflammation. ⑥ ROS and Apoptotic Pathway. Lower ROS levels inhibit the JNK/P38 pathway, reducing Bax expression while increasing Bcl-2. This prevents cytochrome c release, ultimately suppressing Caspase-3-mediated apoptosis, promoting cell survival (Created in https://BioRender.com)

Text mining of the figure suggests these Homo sapiens genes: TLR4, IGF1, BDNF, NLRP3, KEAP1, MYD88, STAT3, STAT6, IK, ARG1, BAX, NQO1, GPX4
